MNXR188353: Maltotetraose transport via ABC system

Reaction: alpha-maltotetraose [side 1] + H(+) [side 1] + ADP [side 1] + phosphate [side 1] = alpha-maltotetraose [side 2] + ATP [side 1] + H2O [side 1]
Mass and charge balanced. Transport between compartments.
Compounds:
- alpha-maltotetraose (MNXM1104617; chebi:61988), C24H42O21, charge 0, SMILES OC[C@H]1O[C@H](O[C@H]2[C@H](O)[C@@H](O)[C@@H](O[C@H]3[C@H](O)[C@@H](O)[C@@H](O[C@H]4[C@H](O)[C@@H](O)[C@@H](O)O[C@@H]4CO)O[C@@H]3CO)O[C@@H]2CO)[C@H](O)[C@@H](O)[C@@H]1O
- H(+) (MNXM1; mnx:PROTON), H, charge 1, SMILES [H+]
- ADP (MNXM40333; chebi:456216), C10H12N5O10P2, charge -3, SMILES NC1=NC=NC2=C1N=CN2[C@@H]1O[C@H](COP(=O)([O-])OP(=O)([O-])[O-])[C@@H](O)[C@H]1O
- phosphate (MNXM9; chebi:43474), HO4P, charge -2, SMILES [H]OP(=O)([O-])[O-]
- ATP (MNXM3; chebi:30616), C10H12N5O13P3, charge -4, SMILES NC1=NC=NC2=C1N=CN2[C@@H]1O[C@H](COP(=O)([O-])OP(=O)([O-])OP(=O)([O-])[O-])[C@@H](O)[C@H]1O
- H2O (WATER; mnx:WATER), H2O, charge 0, SMILES [H]O[H]
EC numbers: 3.6.3; 3.6.3.18 (Transferred entry: 7.5.2.2); 7.5.2.1 (ABC-type maltose transporter)

The same reaction in each source database:
- BiGG MALTTTRabc (Maltotetraose transport via ABC system): ADP C10H12N5O10P2 [cytosol] + H+ [cytosol] + Maltotetraose [cytosol] + Phosphate [cytosol] = ATP C10H12N5O13P3 [cytosol] + H2O H2O [cytosol] + Maltotetraose [extracellular]
- BiGG MALTTTRabcpp (Maltotetraose transport via ABC system (periplasm)): ADP C10H12N5O10P2 [cytosol] + H+ [cytosol] + Maltotetraose [cytosol] + Phosphate [cytosol] = ATP C10H12N5O13P3 [cytosol] + H2O H2O [cytosol] + Maltotetraose [periplasm]
- MetaCyc TRANS-RXN0-504: maltotetraose [outside] + ATP [inside] + H2O [inside] => ADP [inside] + maltotetraose [inside] + phosphate [inside] + H+ [inside]
- ModelSEED rxn08877 (TRANS-RXN0-504.cp; ATP phosphohydrolase (disaccharide-importing); maltotetraose transport via ABC system; oligosaccharide-transporting ATPase): H2O [inside] + ATP [inside] + Maltotetraose [outside] = ADP [inside] + Phosphate [inside] + H+ [inside] + Maltotetraose [inside]
- ModelSEED rxn10173 (ATP phosphohydrolase (disaccharide-importing); 3.6.3.18-RXN.ce.metaexp.MALTOTETRAOSE_MALTOTETRAOSE; TRANS-RXN0-504.cp; maltotetraose transport via ABC system; oligosaccharide-transporting ATPase): H2O [inside] + ATP [inside] + Maltotetraose [outside] = ADP [inside] + Phosphate [inside] + H+ [inside] + Maltotetraose [inside]
